cobalamin metabolic process 3, methylation of cobalamin (Mouse)
GO-CAM causal activity model. Organism: Mus musculus.
Sourced From: R-HSA-196741 and R-HSA-3204318
Gene products: Mmachc, Mmadhc, Mtr, Mtrr

Activities:
1. methionine synthase activity, enabled by Mtr
   cob(I)alamin(1-) + (6S)-5-methyltetrahydrofolate(2-) => (6S)-5,6,7,8-tetrahydrofolate(2-) + methylcobalamin
   occurs in: cytosol (part of intestinal epithelial cell (part of ileum))
   part of: cobalamin metabolic process
2. oxidoreductase activity, enabled by Mmachc [sequence orthology: PMID 19801555]
   occurs in: cytosol (part of intestinal epithelial cell (part of ileum)) [PMID 23270877]
   part of: cobalamin metabolic process [PMID 22642810]
   provides input for step 3 (Mmadhc molecular carrier activity)
3. molecular carrier activity, enabled by Mmadhc [sequence orthology: PMID 32871076]
   occurs in: cytosol (part of intestinal epithelial cell (part of ileum)) [PMID 23270877]
   output: cob(II)alamin
   part of: cobalamin metabolic process [PMID 22156578]
4. [methionine synthase] reductase (NADPH) activity, enabled by Mtrr [mutant phenotype, sequence orthology: PMID 17369066, PMID 9501215]
   cob(II)alamin => methylcobalamin [PMID 9501215]
   occurs in: cytosol (part of intestinal epithelial cell (part of ileum)) [PMID 18221906]
   part of: cobalamin metabolic process [PMID 17369066]
   provides input for step 5 (Mtr methionine synthase activity)
5. methionine synthase activity, enabled by Mtr [mutant phenotype: PMID 11158293]
   methylcobalamin + methylcobalamin => cob(I)alamin(1-) + L-methionine zwitterion
   occurs in: cytosol (part of intestinal epithelial cell (part of ileum))
   part of: cobalamin metabolic process [PMID 11158293]
Other statements:
- external side of apical plasma membrane (part of intestinal epithelial cell (part of ileum)) [direct assay: PMID 14321840]
- extracellular region (part of esophagus lumen) [direct assay: PMID 21655200]
- extracellular region (part of stomach) [direct assay: PMID 14321840]
- lysosomal lumen (part of intestinal epithelial cell (part of ileum))
- lysosomal membrane (part of intestinal epithelial cell (part of ileum))
- microvillus membrane (part of intestinal epithelial cell (part of ileum))